Pathway: lipopolysaccharide biosynthesis
Organism: Shewanella sp. (strain MR-7)

Class: Bacterial outer membrane biogenesis

Member: 2-dehydro-3-deoxyphosphooctonate aldolase, gene kdsA (Shewmr7_0803), UniProt Q0HYK2, EC 2.5.1.55
  D-arabinose 5-phosphate + phosphoenolpyruvate + H2O = 3-deoxy-alpha-D-manno-2-octulosonate-8-phosphate + phosphate [RHEA:14053]
  Location: Cytoplasm
  Evidence for the pathway: by sequence model
Member: 8-amino-3,8-dideoxy-manno-octulosonate cytidylyltransferase, gene kdsB (Shewmr7_2127), UniProt Q0HUU0, EC 2.7.7.90
  8-amino-3,8-dideoxy-alpha-D-manno-octulosonate + CTP = CMP-8-amino-3,8-dideoxy-alpha-D-manno-oct-2-ulosonate + diphosphate [RHEA:49284]
  Location: Cytoplasm
  Function: Activates KDO8N (a required 8-carbon sugar) for incorporation into bacterial lipopolysaccharide in the Shewanella genus.
  Evidence for the pathway: by sequence model
